ModelSEED model template for mycobacteria. Each reaction is followed by the functional roles that bring it into a model.

UDP-N-acetyl-D-galactosamine + LacCer <=> UDP + H+ + GA2 (rxn02494; conditional)
UDP-galactose + GA2 <=> UDP + H+ + CPD-19631 (rxn03461; conditional)
CMP-N-acetylneuraminate + LacCer <=> CMP + H+ + GM3 (rxn06393; conditional)
  requires: lactosylceramide alpha-2,3-sialyltransferase (EC 2.4.99.9)
CMP-N-acetylneuraminate + GM3 <=> CMP + H+ + GD3 (rxn06735; conditional)
UDP-N-acetyl-D-galactosamine + GD3 <=> UDP + H+ + GD2 (rxn03459; conditional)
UDP-galactose + GD2 <=> UDP + H+ + GD1b (rxn03460; conditional)
CMP-N-acetylneuraminate + GD1b <=> CMP + H+ + GT1b (rxn03466; conditional)
CMP-N-acetylneuraminate + GD1a <=> CMP + H+ + GT1a (rxn03184; conditional)
UDP-N-acetyl-D-galactosamine + GM3 <=> UDP + H+ + GM2 (rxn06736; conditional)
H2O + GM2 <=> N-Acetyl-D-chondrosamine + GM3 (rxn06737; conditional)
UDP-galactose + GM2 <=> UDP + H+ + GM1 (rxn06749; conditional)
CMP-N-acetylneuraminate + GM1 <=> CMP + H+ + GD1a (rxn06758; conditional)
H2O + GM1 <=> Galactose + GM2 (rxn11612; conditional)
  requires: beta-galactosidase (EC 3.2.1.23)
H2O + GM2 => N-Acetyl-beta-D-galactosamine + GM3 (rxn15478; gapfilling)
H2O + GM1 => beta D-Galactose + GM2 (rxn15483; gapfilling)
H2O + GM1 => alpha-D-Galactose + GM2 (rxn15484; gapfilling)

These steps belong to the pathway Glycosphingolipid biosynthesis - ganglio series.